Automatic matches of the figure's words to Homo sapiens gene names (unchecked): SPINK5, GSK3B, MAPT

Caption: Proposed mechanism of protective effects of CA against d-gal and AlCl3 induced neurotoxicity in rats, via the inhibition of GSK-3β and enhancing the expression of PP2A in the hippocampus of the rats. d-gal/AlCl3 enhances phosphorylation of tau protein, which leads to paired helical forms (PHFs) formation and subsequently aggregates to form neurofibrillary tangles (NFTs), eventually leading to the death of the neuron. CA blocks the action of GSK-3β and enhances the activities of PP2A.
Paper: Centella asiatica Protects d-Galactose/AlCl3 Mediated Alzheimer’s Disease-Like Rats via PP2A/GSK-3β Signaling Pathway in Their Hippocampus. Samaila Musa Chiroma, et al. Int J Mol Sci. 2019 Apr;20(8):1871. PMC6514756, Figure 5
Pathway figure: Proposed mechanism of protective effects of CA against d-gal and AlCl3 induced neurotoxicity in rats, via the inhibition of GSK-3B and enhancing the expression of PP2A in the hippocampus of the rats
